Caption: This schematic diagram illustrates the mechanistic cascade through which rare copy number variations (CNVs) associated with neurodevelopmental disorders (22q11.2, 1q21.1, 16p11.2, and 3q29) may drive cognitive, behavioral, and psychiatric symptoms. The top section highlights these focal CNVs, which are strongly linked to conditions such as autism spectrum disorder (ASD) and schizophrenia. CNVs directly impact the dosage and expression of critical genes, marking the initial molecular disruption that triggers widespread dysregulation. Key pathways affected include Neurodevelopmental pathways: Governing neuronal differentiation, migration, and circuit formation. Cellular stress responses: Coping mechanisms for oxidative, metabolic, or proteotoxic stress. Mitochondrial dysfunction: Impairments in energy production and calcium buffering in neurons. Synaptic function: Defects in transmission, plasticity, and structural integrity (e.g., dendritic spines, synaptic vesicles). Calcium homeostasis: Dysregulated intracellular calcium signaling, essential for plasticity and excitability. ERK/mTOR signaling: Pathways regulating cell growth, protein synthesis, and synaptic plasticity. Dysregulation of these pathways leads to four core alterations: Altered Transcriptomes: Widespread changes in gene expression across neurons and glia. Metabolic Shifts: Rewiring of energy metabolism due to mitochondrial or stress pathway defects. Cellular Phenotypes: Morphological and functional abnormalities in neurons (e.g., dendritic arborization issues, synaptic loss) and glia. Impaired Circuit Connectivity: Disruption in synaptic wiring and communication within cortical, limbic, and thalamic circuits. These combined disruptions ultimately result in clinical features such as intellectual disability, social deficits, repetitive behaviors, and psychosis. This diagram provides a comprehensive overview of how CNVs disrupt brain development and function, highlighting both shared mechanisms (e.g., synaptic and calcium pathway involvement) and CNV‐specific contributions to the pathology of neurodevelopmental disorders
Paper: How copy number variations shape brain developmental disorders: Unraveling the synaptic puzzle. Tianqi Wang, et al. Psychiatry Clin Neurosci. 2025 Dec 23;80(3). PMC12983438, F1
Pathway figure: This schematic diagram illustrates the mechanistic cascade through which rare copy number variations (CNVs) associated with neurodevelopmental disorders (22q11
